Multiple tissues
Organism: Homo sapiens
Source: UniProt tissue, tissue

Members (6):
- ADCY10, FSBP, HACE1, MYO19, PAK6, TSPAN4